MNXR131536: 4-coumarate--CoA ligase

Reaction: 3,4-dimethoxy-(E)-cinnamate (MNXM117320) + ATP (MNXM3) + CoA (MNXM727276) = diphosphate (MNXM11) + 3,4-Dimethoxycinnamoyl-CoA (MNXM166080) + AMP (MNXM728294)
Not balanced or not checked.
Compounds:
- 3,4-dimethoxy-(E)-cinnamate (MNXM117320; chebi:229728), C11H11O4, charge -1, SMILES COC1=C(OC)C=C(/C=C/C(=O)[O-])C=C1
- ATP (MNXM3; chebi:30616), C10H12N5O13P3, charge -4, SMILES NC1=NC=NC2=C1N=CN2[C@@H]1O[C@H](COP(=O)([O-])OP(=O)([O-])OP(=O)([O-])[O-])[C@@H](O)[C@H]1O
- CoA (MNXM727276; chebi:57287), C21H32N7O16P3S, charge -4, SMILES CC(C)(COP(=O)([O-])OP(=O)([O-])OC[C@H]1O[C@@H](N2C=NC3=C2N=CN=C3N)[C@H](O)[C@@H]1OP(=O)([O-])[O-])[C@@H](O)C(=O)NCCC(=O)NCCS
- diphosphate (MNXM11; chebi:33019), HO7P2, charge -3, SMILES [H]OP(=O)([O-])OP(=O)([O-])[O-]
- 3,4-Dimethoxycinnamoyl-CoA (MNXM166080; sabiorkM:28041)
- AMP (MNXM728294; chebi:456215), C10H12N5O7P, charge -2, SMILES NC1=NC=NC2=C1N=CN2[C@@H]1O[C@H](COP(=O)([O-])[O-])[C@@H](O)[C@H]1O
EC numbers: 6.2.1.12 (4-coumarate--CoA ligase)

The same reaction in each source database:
- SABIO-RK 12845: ATP + Coenzyme A + 3,4-Dimethoxycinnamic acid = Diphosphate + AMP + 3,4-Dimethoxycinnamoyl-CoA
